AB-crystallin against calcimycin-induced apoptosis and the partial explanation why the ocular lens lacks spontaneous tumor
Calcium-activated RAF/MEK/ERK Signaling Pathway Mediates p53-dependent Apoptosis and Is Abrogated by αB-Crystallin through Inhibition of RAS Activation. David Wan-Cheng Li, et al. Mol Biol Cell. 2005 Sep;16(9):4437-4453. PMC1196350, F9

Diagram to show a novel pathway for calcimycin-induced apoptosis in N/N1003A cells, also a novel protective mechanism of αB-crystallin against calcimycin-induced apoptosis and the partial explanation why the ocular lens lacks spontaneous tumor. Calcimycin induces an increase of the intracellular calcium, which induces RAS-GRF2 translocation from cytosol to plasma membrane to activate RAS. RAS then activates RAF1, leading to activation of the downstream MEK1/2, which activates ERK1/2. Activation of this pathway triggers p53 up-regulation and activation, which through regulation of Bax, signals the mitochondrial death pathway as reflected by the release of cytochrome c followed by activation of caspase-3. In lens epithelial cells (LECs), stress-activated RAS/RAF/MEK/ERK signaling pathway mediates apoptosis, leading to elimination of cells with genome lesion. In contrast, in most other cells, the same pathway activated by stress promotes survival, allowing accumulation of cells with damaged DNA, which likely develops into cancer. This partially explains why the ocular lens lacks spontaneous tumor. αB-crystallin suppresses calcimycin-induced RAS-GRF2 translocation to block RAS activation and thus suppress the activation of ERK signaling pathway. Through repression of ERK1/2 activation, it prevents downstream apoptotic events including calcimycin-induced up-regulation of p53 and Bax, release of cytochrome c and activation of caspase-3. Up-arrow stands for the increase of intracellular calcium (Ca2+), or up-regulation of enzyme activity (RAS, RAF1, MEK1/2, ERK1/2, and capase-3), or up-regulation of protein (p53, Bax, and cytochrome c).
